Ligand: Q5F2A4
Organism: Mus musculus

Receptors in cell-cell communication lists:
Fas (Tumor necrosis factor receptor superfamily member 6): listed by OmniPath ligrecextra; PMID 10706119
Sdc2 (Syndecan-2): listed by OmniPath ligrecextra; PMID 15846369
Tnfrsf11b (Tumor necrosis factor receptor superfamily member 11B): listed by OmniPath ligrecextra; PMID 10706119
Tnfrsf13b (Tumor necrosis factor receptor superfamily member 13B): listed by OmniPath ligrecextra; stimulation; PMID 10956646, 11239407, 17145710
Tnfrsf14 (Tumor necrosis factor receptor superfamily member 14): listed by OmniPath ligrecextra; PMID 10706119
Tnfrsf17 (Tumor necrosis factor receptor superfamily member 17): listed by OmniPath ligrecextra; stimulation; PMID 14764606, 10973284, 11239407
Tnfrsf1a (Tumor necrosis factor receptor superfamily member 1A): listed by OmniPath ligrecextra; PMID 10706119